DTTP biosynthesis in Fusobacterium nucleatum subsp. nucleatum (strain ATCC 25586 / DSM 15643 / BCRC 10681 / CIP 101130 / JCM 8532 / KCTC 2640 / LMG 13131 / VPI 4355)

Class: Pyrimidine metabolism

Member: Thymidylate synthase, gene thyA (FN0240), UniProt Q8RGP6, EC 2.1.1.45
  dUMP + (6R)-5,10-methylene-5,6,7,8-tetrahydrofolate = 7,8-dihydrofolate + dTMP [RHEA:12104]
  Location: Cytoplasm
  Evidence for the pathway: by sequence model
